Pathway: molybdopterin biosynthesis
Organism: Shewanella piezotolerans (strain WP3 / JCM 13877)

Class: Cofactor biosynthesis

Member: Cyclic pyranopterin monophosphate synthase, gene moaC (swp_5007), UniProt B8CVE5, EC 4.6.1.17
  (8S)-3',8-cyclo-7,8-dihydroguanosine 5'-triphosphate = cyclic pyranopterin phosphate + diphosphate [RHEA:49580]
  Function: Catalyzes the conversion of (8S)-3',8-cyclo-7,8-dihydroguanosine 5'-triphosphate to cyclic pyranopterin monophosphate (cPMP).
  Evidence for the pathway: by sequence model
